Organism: Neisseria meningitidis serogroup A / serotype 4A (strain DSM 15465 / Z2491)

Sub-pathway: protoheme from protoporphyrin-IX
Step 1 of 1: Ferrochelatase, gene hemH (NMA0927), UniProt Q9JVA5, EC 4.98.1.1
  heme b + 2 H(+) = protoporphyrin IX + Fe(2+) [RHEA:22584]
  Location: Cytoplasm
  Evidence for the pathway: by sequence model

Pathway: protoheme biosynthesis (porphyrin-containing compound metabolism) in Neisseria meningitidis serogroup A / serotype 4A (strain DSM 15465 / Z2491).
